# KRT10 mutation
KEGG variant 3858v1, Homo sapiens
Type: Loss of function
Gene: KRT10  keratin 10

Variations
- mutations; OmimVar: 148080

Networks
- Cornified envelope formation (nt06545)

Diseases
- Bullous congenital ichthyosiform erythroderma (BCIE) (H00691)
- Ichthyosis hystrix (H00707)
- Ichthyosis with confetti (H00738)
- Annular epidermolytic ichthyosis (H02265)

References
- Rothnagel JA et al. Mutations in the rod domains of keratins 1 and 10 in epidermolytic hyperkeratosis. Science 257:1128-30 (1992) PMID:1380725
- Joh GY et al. A novel dinucleotide mutation in keratin 10 in the annular epidermolytic ichthyosis variant of bullous congenital ichthyosiform erythroderma. J Invest Dermatol 108:357-61 (1997) PMID:9036939
- Choate KA et al. Mitotic recombination in patients with ichthyosis causes reversion of dominant mutations in KRT10. Science 330:94-7 (2010) doi:10.1126/science.1192280
- Suga Y et al. A novel helix termination mutation in keratin 10 in annular epidermolytic ichthyosis, a variant of bullous congenital ichthyosiform erythroderma. J Invest Dermatol 111:1220-3 (1998) PMID:9856845
